Organism: Ranunculus acris (Meadow buttercup)

Sub-pathway: pyruvate from D-glyceraldehyde 3-phosphate
Step 1 of 5: Glyceraldehyde-3-phosphate dehydrogenase, cytosolic, gene GAPC, UniProt P26521, EC 1.2.1.12
  D-glyceraldehyde 3-phosphate + phosphate + NAD(+) = (2R)-3-phospho-glyceroyl phosphate + NADH + H(+) [RHEA:10300]
  Location: Cytoplasm
  Function: Key enzyme in glycolysis that catalyzes the first step of the pathway by converting D-glyceraldehyde 3-phosphate (G3P) into 3-phospho-D-glyceroyl phosphate. Essential for the maintenance of cellular ATP levels and carbohydrate metabolism (By similarity).

Pathway: glycolysis (carbohydrate degradation) in Ranunculus acris (Meadow buttercup).
